8-carboxy-8-demethylriboflavin 5'-phosphate (cpd35413) in ModelSEED biochemistry

formula C17H16N4O11P, charge -3, mass 482.299; SMILES Cc1cc2nc3c(=O)[nH]c(=O)[n-]c3[n+](C[C@H](O)[C@H](O)[C@H](O)COP(=O)([O-])[O-])c2cc1C(=O)[O-]; InChIKey BNNMNFPEVVMCTR-LOWVWBTDSA-K

Synonyms: 1-(8-carboxylato-7-methyl-2,4-dioxo-2H-benzo[g]pteridin-3-id-10(4H)-yl)-5-O-phosphonato-D-ribitol

MetaCyc CPD-19837; ChEBI 139571

Formed in:
- H2O + Acceptor + 8-demethyl-8-formylriboflavin 5'-phosphate <=> H+ + Donor-H2 + 8-carboxy-8-demethylriboflavin 5'-phosphate (rxn48312)
- H2O + Sulfur-Acceptors + 8-demethyl-8-formylriboflavin 5'-phosphate <=> 3 H+ + Donor-H2 + 8-carboxy-8-demethylriboflavin 5'-phosphate (rxn54040)
Consumed in:
- H2O + L-Glutamate + 2 Acceptor + 8-carboxy-8-demethylriboflavin 5'-phosphate <=> CO2 + 2-Oxoglutarate + 2 Donor-H2 + 8-amino-8-demethylriboflavin 5'-phosphate (rxn46093)
- H2O + L-Glutamate + 2 Sulfur-Acceptors + 8-carboxy-8-demethylriboflavin 5'-phosphate <=> CO2 + 2-Oxoglutarate + 4 H+ + 2 Donor-H2 + 8-amino-8-demethylriboflavin 5'-phosphate (rxn54041)